# Neuropeptide
Organism: Mus musculus
Source: NeuronChatDB

Ligand -> receptor pairs (+ joins subunits):
Vip -> Vipr1
Vip -> Vipr2
Npy -> Npy1r
Npy -> Npy2r
Npy -> Npy5r
Sst -> Sstr1
Sst -> Sstr2
Sst -> Sstr3
Sst -> Sstr4
Penk -> Oprd1
Penk -> Oprm1
Tac2 -> Tacr3
Cck -> Cckbr
Crh -> Crhr1
Crh -> Crhr2
Tac1 -> Tacr1
Pdyn -> Oprd1
Pdyn -> Oprk1
Pdyn -> Oprm1
Cort -> Sstr1
Cort -> Sstr2
Cort -> Sstr3
Cort -> Sstr4
Pthlh -> Pth1r
Pnoc -> Oprl1
Adcyap1 -> Adcyap1r1
Adcyap1 -> Vipr1
Adcyap1 -> Vipr2
Trh -> Trhr
Trh -> Trhr2
Grp -> Grpr
Nmb -> Nmbr
Nts -> Ntsr1
Nts -> Ntsr2
Rln1 -> Rxfp1
Rln1 -> Rxfp2
Rln1 -> Rxfp3

Ligand-side genes: Adcyap1 (Pituitary adenylate cyclase-activating polypeptide); Cck (Cholecystokinin); Cort (Cortistatin); Crh (Corticotropin-releasing hormone); Grp (Gastrin-releasing peptide); Nmb (Neuromedin-B); Npy (Pro-neuropeptide Y); Nts (Neurotensin/neuromedin N); Pdyn (Proenkephalin-B); Penk (Proenkephalin-A); Pnoc (Prepronociceptin); Pthlh (Parathyroid hormone-related protein); Rln1 (Prorelaxin 1); Sst (Somatostatin); Tac1 (Protachykinin-1); Tac2; Trh (Pro-thyrotropin-releasing hormone); Vip (VIP peptides)
Receptor genes: Adcyap1r1 (Pituitary adenylate cyclase-activating polypeptide type I receptor); Cckbr (Gastrin/cholecystokinin type B receptor); Crhr1 (Corticotropin-releasing hormone receptor 1); Crhr2 (Corticotropin-releasing hormone receptor 2); Grpr (Gastrin-releasing peptide receptor); Nmbr (Neuromedin-B receptor); Npy1r (Neuropeptide Y receptor type 1); Npy2r (Neuropeptide Y receptor type 2); Npy5r (Neuropeptide Y receptor type 5); Ntsr1 (Neurotensin receptor type 1); Ntsr2 (Neurotensin receptor type 2); Oprd1 (Delta-type opioid receptor); Oprk1 (Kappa-type opioid receptor); Oprl1 (Nociceptin receptor); Oprm1 (Mu-type opioid receptor); Pth1r (Parathyroid hormone/parathyroid hormone-related peptide receptor); Rxfp1 (Relaxin receptor 1); Rxfp2 (Relaxin receptor 2); Rxfp3 (Relaxin-3 receptor 1); Sstr1 (Somatostatin receptor type 1); Sstr2 (Somatostatin receptor type 2); Sstr3 (Somatostatin receptor type 3); Sstr4 (Somatostatin receptor type 4); Tacr1 (Substance-P receptor); Tacr3 (Neuromedin-K receptor); Trhr (Thyrotropin-releasing hormone receptor); Trhr2; Vipr1 (Vasoactive intestinal polypeptide receptor 1); Vipr2 (Vasoactive intestinal polypeptide receptor 2)